T-2 Toxin (part 1 of 2)
Gallus gallus, Comparative Toxicogenomics Database, MeSH D013605

T-2 Toxin results in decreased expression of mRNA:
- AATK, ABCA1, ABCC9, ABHD2, ABI2, ABL1, ABL2, ACTA1, ACTA2, ACTC1, ACTG2, ACTN1, ACTN2, ADAMTS1, ADAMTS12, ADAMTS19, ADAMTS20, ADAMTS3, ADAMTS5, ADAMTS9, ADAMTSL1, ADCY6, ADCY9, ADGRA1, ADGRA3, ADGRD1, ADGRG6, ADGRL4, ADIPOQ, ADIPOR2, ADORA2B, ADRA1D, ADRB2, AFAP1, AFDN, AFF2, AFF4, AGPAT4, AGTPBP1, AGTR1, AKAP11, AKAP12, AKT1, AKT3, ALDH1L2, ALPK3, AMD1, AMER3, AMMECR1, ANGPT2, ANGPTL1, ANGPTL2, ANGPTL5, ANK2, ANKH, ANKIB1, ANKRD28, ANKRD50, ANKS1A, ANLN, ANO10, ANOS1, ANTXR2, ANXA6, AOX1, APCDD1L, AR, ARF1, ARHGAP1, ARHGAP19, ARHGAP35, ARHGAP5, ARHGEF26, ARK2N, ARL8B, ARL8BL, ARRDC3, ARRDC4, ARSJ, ART4, ARV1, ARVCF, ASAP2, ASB2, ASIC1, ASL, ASPHD1, ATF6B, ATG13, ATOH8, ATP10A, ATP11A, ATP11C, ATP13A3, ATP1B3, ATP2B4, ATP8A1, ATRN, ATRNL1, AVL9, B3GAT1L, B3GLCT, B4GALT6, BACE1, BACH1, BAG2, BBOX1, BBX, BCL9L, BCR, BDKRB1, BDKRB2, BFAR, BGN, BICC1, BICD1, BICD2, BIRC8, BMP7, BMPR1A, BMPR2, BNC2, BNIP3, BORA, BPHL, BROX, BTBD3, C10ORF71, C13H5ORF24, C15ORF52, C16ORF72, C1QTNF2, C1QTNF3, C1QTNF8, C2CD2, C4ORF48, CA3, CABLES1, CACFD1, CACHD1, CACNA1B, CACNA1C, CACNA1E, CACNA1G, CACNA2D1, CACNB2, CACNG1, CADM1, CADM3, CALD1 (PMID 31299295)
- CALHM2, CAMK2G, CAMK2N2, CAMSAP1, CAMTA1, CAND2, CAP1, CAP2, CASP8AP2, CASQ2, CASZ1, CAV1, CAV2, CBL, CBS, CBX6, CBY1, CCDC102B, CCDC141, CCDC186, CCDC3, CCDC50, CCDC53, CCDC71, CCDC80, CCN2, CCN3, CCND2, CD109, CD200, CD9, CD99, CDC14B, CDC42BPB, CDC42SE2, CDH11, CDH13, CDH19, CDH2, CDH6, CDK14, CDK17, CDK18, CDK2AP1, CDK6, CDKN2A, CDKN2C, CDON, CDR2, CELF2, CELSR1, CEMIP, CENPF, CENPW, CEP170, CEP85L, CERS4, CERS6, CERT1, CFH, CFL2, CHAC1, CHN2, CHODL, CHRD, CHRDL1, CHRDL2, CHRM2, CHST3, CHSY1, CILP, CIT, CKAP4, CLCN3, CLDN10, CLDN11, CLDN18, CLEC3B, CLIC4, CLIC5, CLIP2, CLMP, CLOCK, CMKLR2, CMTR2, CNKSR2, CNKSR3, CNN1, CNOT6, CNTN1, CNTN4, COL12A1, COL14A1, COL15A1, COL1A1, COL1A2, COL20A1, COL28A1, COL3A1, COL4A1, COL4A2, COL5A1, COL5A2, COL6A1, COL6A2, COL6A3, COL8A1, COL8A2, COL9A1, COLEC10, COLEC12, COMP, COQ8A, CORO6, CPAMD8, CPD, CPEB3, CPEB4, CPED1, CPM, CPNE3, CR1, CREB3L1, CREBRF, CRKL, CRMP1, CRTAP, CSNK1E, CSPG4, CSRNP1, CSRP1, CTIF, CTNNA2, CTSD, CTTNBP2, CUL4A, CXCL14, CYBC1, CYBRD1, CYFIP2, CYP2D6, D2HGDH, DAAM2, DAB2, DAB2IP, DACT1, DACT2, DBN1, DCBLD2, DCLK2 (PMID 31299295)
- DCN, DDO, DENND4A, DENND5A, DES, DFNA5, DGCR2, DGKG, DGKI, DHCR24, DHRS7C, DHX29, DIAPH3, DIP2C, DIRC2, DLC1, DMD, DNAJA1, DNAJB4, DNAJB5, DNAJC25, DOCK4, DOCK5, DPP10, DPT, DPY19L1, DPYSL2, DPYSL3, DSEL, DSG2, DTNA, DUSP13, DUSP26, DUSP3, DVL1, DYNC1I1, DYNC1LI2, DYRK1A, DYRK2, DYSF, E2F7, ECM2, ECT2, EDA2R, EDEM1, EDEM3, EDRF1, EEF2K, EEIG2, EFEMP1, EFR3A, EGFLAM, EGLN1, EHD4, EIF3A, ELL2, ELMOD1, ELN, ENAH, ENC1, ENDOD1, ENPP2, ENTPD1, ENTPD2, EOGT, EPB41L3, EPHA7, ERLIN2, ERO1B, ERRFI1, ESYT2, EVC, EVC2, EVL, EXOC3L, EXT2, F13A1, F8, FADD, FADS1, FADS2, FAF1, FAM120B, FAM129A, FAM132A, FAM134B, FAM13B, FAM13C, FAM168A, FAM168B, FAM177A1, FAM184A, FAM189A1, FAM198B, FAM20C, FAM26E, FAM49A, FAM72A, FAM83D, FAM91A1, FAP, FAR2, FAT3, FBLN2, FBN1, FBN2, FBXL15, FBXO11, FBXO30, FBXO32, FBXO33, FEM1A, FEM1C, FERMT2, FEZ1, FEZ2, FGD3, FGD6, FGF1, FGF12, FHIP2A, FHL1, FHL2, FHOD3, FIBIN, FILIP1, FKBP10, FKBP14, FKBP1B, FKBP5, FKBP9, FKTN, FMOD, FN1, FNBP1, FNDC1, FNDC10, FNDC3B, FNIP1, FOXF1, FOXF2, FOXO3, FOXO6, FOXP2, FRY, FRZB, FSTL1, FSTL3, FUCA2, FUNDC2 (PMID 31299295)
- FUT4, FXYD2, FXYD6, FYCO1, FYTTD1L, FZD1, FZD2, FZD4, FZD7, GADD45B, GALC, GALNT12, GALNT13, GALNT15, GALNT18, GALR1, GALR2, GAREM1, GATSL2, GDF2, GDPD1, GEM, GFRA1, GFRA2, GGH, GJA1, GJC2, GJC3, GK2, GLT8D2, GLUL, GMFB, GNB4, GNG10, GNG12, GOLPH3, GOPC, GPAM, GPC1, GPC2, GPM6B, GPR155, GPR161, GPT2, GPX7, GRB10, GRB2, GREM1, GRIN2A, GRIP2, GRM7, GTF3C4, GTSF1, GUCD1, GUCY1B3, GXYLT2, H6PD, HABP4, HACD1, HAND2, HDAC9, HEPHL1, HHIPL1, HIPK1, HIPK3, HMMR, HNF1A, HOMER1, HOMER3, HOXB4, HOXB5, HOXB6, HPSE2, HRASLS, HSP90AA1, HSPA12A, HSPB1, HSPB7, HSPG2, HSPH1, HTR1B, HTR2A, HTR2B, HTRA1, HTRA3, IBTK, ICE2, IFFO2, IGDCC3, IGFBP2, IGSF3, IL13RA1, IL17RD, IL1RAPL2, IMPA2, INKA2, INPP4A, INPP5A, INSR, IQSEC1, IRAG1, IRAGL, IRS4, ISL1, ITCH, ITGA1, ITGA11, ITGA7, ITGA9, ITGAV, ITGB1, ITGB6, ITIH5, ITPR1, ITSN1, JAK1, JAK2, JAM2, JAM3, JAZF1, JCAD, JMY, JPH1, JPH3, KANK1, KANK4, KCNB1, KCNC2, KCNF1, KCNG1, KCNH2, KCNIP2, KCNMA1, KCNMB1, KCTD10, KDELC2, KDM1B, KDM7A, KIAA1671, KIAA2013, KIDINS220, KIF14, KIF16B, KIF1B, KIF26A, KIF26B, KIF5B, KIF5C, KIRREL1, KLC1 (PMID 31299295)
- KLF15, KLF5, KLHDC8A, KLHL25, KLHL26, KLHL36, KLHL42, KLHL5, KMT2A, KRT23, LAMA4, LAMB1, LAMP2, LAPTM4B, LARGE1, LARP4B, LARP6, LBH, LBR, LECT2, LHFPL1, LHFPL5, LIFR, LIPA, LMNB2, LMO3, LMOD1, LNPEP, LOX, LOXL2, LPGAT1, LPIN1, LRCH3, LRIG2, LRP12, LRRC32, LRRC3B, LRRC49, LRRC8A, LRRFIP1, LRRK2, LRRN4, LSM11, LSMEM1, LTBP1, LYPD6B, LYSMD4, LYVE1, MACC1, MAFF, MAMDC2, MAN1C1, MAN2A1, MAOB, MAP1LC3C, MAP3K20, MAP4, MAP7D1, MAPK3, MAPK9, MAPRE2, MARF1, MARK1, MARVELD2, MAST4, MASTL, MATN2, MB, MB21D2, MCAM, MCM4, MDFIC, MED1, MEF2D, MEIS1, MEIS2, MEOX2, MFHAS1, MFSD11, MFSD6, MGAT3, MGAT5, MICAL2, MICAL3, MICALL1, MICU3, MIEF1, MIGA1, MKX, MLLT1, MLXIP, MMD, MMP2, MMRN1, MN1, MOB2, MOCS1, MOXD1, MPDZ, MPPED1, MPPED2, MPZ, MRC1, MRC2, MSC, MSRB3, MTCH1, MTMR10, MTMR6, MTSS1L, MXRA5, MXRA7, MYBL1, MYH10, MYH11, MYH1C, MYH1F, MYH1G, MYL1, MYL2, MYL6, MYL9, MYLK, MYO1B, MYOC, MYOCD, MYORG, NAA50, NAB1, NACC2, NAV2, NBEA, NBEAL1, NCALD, NCKAP1, NCOA3, NCS1, NDRG4, NEBL, NEGR1, NETO2, NEURL1B, NFATC1, NFIL3, NFIX, NFX1, NID1, NIPA1, NKD1, NKX6-1 (PMID 31299295)
- NLGN4Y, NMNAT1, NMT2, NMUR1, NOVA1, NPAS2, NPAS3, NPFFR2, NPTN, NPTXR, NR4A3, NRP2, NRSN1, NSMF, NT5DC2, NT5DC3, NTN4, NTRK2, NTSR1, NUAK1, NUCB2, NUDCD1, NUF2, NUP210, OGN, OLFM3, OLFM4, OLFML2B, OLFML3, OPCML, OSBPL11, OSBPL5, OSBPL6, OSMR, OXR1, OXSR1, OXTR, P2RX1, P2RX6, P2RY14, P3H2, P3H4, P4HA2, PAK2, PAK3, PAK5, PALD1, PALM, PALM2AKAP2, PALS1, PAM, PANX1, PANX2, PAQR7, PARD3B, PARM1, PARVA, PASD1, PBX3, PCBP2, PCDH11X, PCDH17, PCDHGC3, PCGF5, PCMTD2, PCOLCE2, PCSK5, PDCL, PDE10A, PDE3A, PDE5A, PDE7B, PDGFC, PDGFD, PDGFRA, PDGFRL, PDK4, PDLIM3, PDLIM4, PDLIM7, PDP2, PDPN, PDPR, PDZD8, PDZRN3, PDZRN4, PEAK1, PENK, PEX7, PGM5, PHYHIPL, PI16, PIAS1, PICALM, PID1, PIGU, PIK3CA, PIK3CG, PIK3R1, PIM3, PIP4K2A, PITX2, PKD1, PKD2, PKN2, PLA2G15, PLCB1, PLCD1, PLD5, PLEKHA1, PLEKHA5, PLEKHA6, PLEKHA7, PLEKHF1, PLEKHG1, PLEKHH1, PLEKHO1, PLEKHO2, PLN, PLOD2, PLPPR1, PLPPR4, PLXNB2, PLXNB3, PMP22, PNPLA2, POMGNT1, POPDC1, POPDC2, POSTN, PPFIA1, PPIC, PPL, PPM1E, PPP1R12A, PPP1R12B, PPP1R14C, PPP1R3C, PPP2R5E, PPTC7, PRCP, PRELP, PRICKLE1, PRICKLE2, PRIMA1, PRKACB, PRKAR2B, PRKCB, PRKCDBP, PRKCE (PMID 31299295)
- PRKD3, PRKG1, PRNP, PROS1, PRR35, PRSS23, PRUNE2, PSAP, PSD, PTBP2, PTCHD1, PTGFRN, PTHLH, PTN, PTPN13, PTPN14, PTPRD, PTPRG, PTPRM, PTPRS, PTPRZ1, PTRF, PUM1, PWWP2A, PXDN, PXDNL, PXYLP1, PYGB, QKI, QPCT, QSER1, QSOX2, RAB11FIP2, RAB22A, RAB7B, RAB8B, RAD23B, RADX, RAMP1, RAP1GDS1, RAP2C, RARRES1, RASA3, RASD2, RASGEF1A, RASGEF1C, RASL10B, RASL11A, RASL11B, RASSF9, RAVER2, RBM24, RBM38, RBMS1, RBPJ, RBPMS, RBPMS2, RC3H1, RC3H2, RCN1, RCOR1, RCSD1, RDX, REEP3, RELN, REM1, RERE, RERG, RFTN1, RFX7, RGMA, RGS12, RGS5, RGS9BP, RHAG, RHOQ, RHPN2, RIC3, RILPL1, RIMS3, RIPK3, RNF122, RNF151, RNF217, RNF26, RNGTT, ROCK2, ROR1, ROR2, RPS6KA3, RRAS, RSPO1, RSPO3, RSU1, RTN1, RTN4RL2, RUNX1T1, RUSC2, RYR3, SACS, SAMD10, SAMD4A, SAMD8, SASH1, SBF2, SC5D, SCARF2, SCFD2, SCG5, SCHIP1, SCN4B, SCUBE2, SDC2, SDC3, SEC23A, SEC24D, SEC61A1, SEL1L, SELENOI, SEMA3A, SEMA3C, SEMA3D, SEPTIN14, SEPTIN2, SEPTIN4, SEPTIN5, SERPINF1, SERPINH1, SESN3, SESTD1, SETD7, SEZ6L, SFT2D2, SGCA, SGCB, SGCD, SGCE, SGCG, SGMS2, SH3D19, SH3GL1, SH3PXD2A, SH3RF1, SHB, SHCBP1, SHISA1, SHISA4, SHROOM2, SHTN1, SIK2 (PMID 31299295)
- SIKE1, SIX2, SKI, SLAIN2, SLC16A10, SLC16A9, SLC19A2, SLC24A3, SLC25A24, SLC25A25, SLC2A13, SLC35D1, SLC35F3, SLC35G1, SLC36A1, SLC36A4, SLC38A10, SLC38A4, SLC39A13, SLC43A2, SLC44A1, SLC44A5, SLC47A2, SLC4A11, SLC6A6, SLC7A7, SLC8A1, SLC8A3, SLCO3A1, SLIT1, SLIT2, SLIT3, SLN, SMAD2, SMAD5, SMG7, SMOC1, SMPX, SMTN, SMURF1, SNAP23, SNCA, SNTA1, SNX13, SNX8, SOBP, SOCS5, SOGA1, SOHO1, SORBS1, SORBS2, SOX9, SPARC, SPATA13, SPEG, SPOCK1, SPON2, SPOPL, SPRED2, SPRY1, SPSB1, SPTBN5, SRPK2, SRPRB, SSFA2, SSPN, ST3GAL2, ST3GAL3, ST6GALNAC6, ST8SIA2, STAC, STARD13, STK3, STK38L, STMN3, STON1, STRN3, STUM, STXBP5L, STXBP6, SUB1, SUGP2, SUSD6, SVIL, SVIP, SYNC, SYNGAP1, SYNGR1, SYNM, SYNPO2, SYNRG, SYP, SYT11, SYT12, SYT6, TAB2, TACC1, TACR2, TAF4, TAGLN, TBC1D12, TBC1D14, TBC1D20, TBC1D24, TBC1D30, TEAD1, TEAD3, TECR, TEF, TEK, TENM3, TENM4, TES, TET2, TFPI2, TGFB1I1, TGFBI, TGFBR1, TGFBR2, TGFBR3, THBS1, THSD4, TIMP2, TM6SF1, TM9SF3, TMCC1, TMCC2, TMEFF2, TMEM117, TMEM123, TMEM132B, TMEM164, TMEM178B, TMEM181, TMEM201, TMEM204, TMEM243, TMEM43, TMEM47, TMEM61, TMEM62, TMEM68, TMOD3, TMTC1, TMTC2, TMTC4, TNC, TNFRSF11A, TNS1, TOLLIP (PMID 31299295)
- TP53I11, TPM1, TPM2, TPM4, TPPP, TRABD2A, TRAK2, TRAPPC10, TRAPPC5, TRIM23, TRIM25, TRIM41, TRIM47, TRIO, TRIP11, TRPC4, TRPC6, TRPS1, TRPV2, TSHZ1, TSPAN14, TSPAN17, TSPAN2, TTC28, TTK, TTLL7, TTYH3, TUB, TUBB6, TULP1, TULP4, TWF1, UBASH3B, UBE3C, UBP1, UBR1, ULK1, ULK2, UPF1, USP12, USP24, USP31, UST, VCAN, VCL, VCPIP1, VEGFD, VGLL3, VIM, VIPR2, VOPP1, VPS13A, VPS18, VPS26B, VPS36, VSIG10L, VSNL1, VWA1, WBSCR17, WDR37, WFDC1, WFS1, WIPF1, WNK2, WNT2, WTIP, WWC3, WWTR1, XG, XPR1, XRN1, YAP1, YWHAH, ZBTB21, ZBTB32, ZBTB33, ZBTB34, ZBTB5, ZC2HC1A, ZC3H12A, ZC3H7B, ZCCHC24, ZDHHC15, ZDHHC2, ZEB1, ZEB2, ZFAT, ZFHX4, ZFPM2, ZFR2, ZFYVE9, ZHX1, ZHX3, ZNF365, ZNF367, ZNF423, ZNF507, ZNF516, ZNF518B, ZNF521, ZYG11A (PMID 31299295)
- ALPP, AMY2A, AOC1, APOA1, APOA2, APOA4, BLB1, BLOC1S3, C8A, CD72, CD79B, CELA1, CELA2A, CLPS, CPA1, CPA5, CPB1, CTRC, CTRL, CXCR1, CXCR5, CYP1C1, CYP2C18, CYP2C45, DNM2, DOK3, DRD5, FOS, FOXQ1, GNLY, GPRC5A, HIST1H2A3, INS, LAMB3, NGEF, PAX5, PLA2G1B, PLA2G1BL, PLA2G5, POU2AF1, PRSS2, PYY, RASD1, RDH16, RLN1, S100B, S1PR4, SCARB1, SPIC, SPINK5, SYCN, TCF7, VPREB3, ZP3 (PMID 36695871)
- DIO3, FTH1, FTL, GPX3, GPX4, HMOX1, NFE2L2, NQO1, SLC7A11 (PMID 37951346)
- ABCC2, CYP1A1, CYP3A7 (PMID 23313610)

T-2 Toxin results in increased expression of mRNA:
- ABCB8, ABCC13, ABCC3, ABHD12B, ACER1, ACOT12, ACOT8, ACSBG2, ACSL5, ACVR2B, ACY1, ADAM9L, ADAMTS18, ADAMTS4, ADAMTSL5, ADH1C, AEN, AFAP1L1, AGRP, AGXT, AHR2, AIM1L, ALDH1A2, ALDOB, ALKBH8, AP1S3, AP3S2, APLNR, APOA1, APOC3, APOD, AQP5, ARAP2, ARHGAP45, ARHGEF16, ARRDC1, ARSD, ARX, ASB3, ASS1, ATP13A2, ATP13A4, ATP8B3, ATPIF1, BAAT, BG1, BSPRY, BTBD17, C1ORF106, C1ORF159, C1QL1, C2H1ORF35, C4, C8B, C8ORF4, CABP2, CALML4, CAMK1G, CAPG, CAPN13, CAPN9, CARD10, CARD9, CASP1, CASP14, CASP18, CCDC137, CCDC28B, CCDC61, CCDC84, CCKBR, CCM2L, CD1C, CD79B, CD8A, CDA, CDCP2, CDKN1A, CECR1, CELA2A, CFAP45, CFAP57, CFAP73, CGN, CH25H, CHCHD10, CHD7, CHEK1, CIDEA, CLDN23, CLEC5A, CLIC3, CMAS, CNGA3, CNIH3, CNPY3, CNTD1, COMMD4, COX14, CPB2, CPNE7, CPS1, CREB3L3, CRIP1, CRISP2, CRYBB2, CSF3, CSTA, CTSE, CTSE2, CTSS, CXCL13, CXCL13L2, CXCR1, CYBA, CYP2C23B, CYP3A4, CYP3A5, CYTH4, DAPP1, DDIT3, DEF6, DGKA, DHDH, DHRS7, DIO1, DLG3, DM5L, DMB1, DMRTA2, DNAH5L, DOLPP1, DUSP15, ECE2, EEF2KMT, EFNB1, EGFL7, EGR3, ELF3, EME2, ENDOU, EPCAM, EPHA1, EPHA2, ERBB2, ERBB3, ERO1A, ESRP2, ETV7, EVI2A (PMID 31299295)
- EXOC3L1, EXOSC1, EXOSC3, EXTL1, EYA2, F2, F5, FABP1, FABP5, FAM105A, FAM110D, FAM3D, FAM83C, FAM83G, FAM83H, FAT2, FBLIM1, FBP1, FCHSD1, FCRL4, FES, FEV, FGFR3, FGR, FMC1, FOXRED1, FRAS1, FREM2, FTCD, FUT7, FUT9, FYB2, GATA3, GATD3AL2, GCDH, GDF6, GFPT1, GGT7, GH, GIMAP6, GJB1, GLDC, GLRX, GLTP, GNB1L, GOLPH3L, GPAT2, GPIHBP1, GPR156, GPR171, GPR176, GPR37L1, GPR62, GPX4, GRAPL, GRIN3B, GSR, GSTA3, GSTM2, GSTT1, GSTT1L, H1-010, H1-1R, HABP2, HAPLN2, HCLS1, HELZ2, HES1, HES4, HEXDCL, HHEX, HIGD1C, HINT1, HK3, HLX, HMGCS2, HNF4A, HOPX, HOXA2, HPGD, HPGDS, HPSE, HS3ST1, HSD11B1B, HSF2BP, HYI, ID1, ID2, ID3, IFI30, IFI35, IGF1R, IGF2, IGF2BP2, IGFBP5, IGSF9, IHH, IKBKE, IL10RA, IL18R1, IL1B, IL1RL2, IL20RA, IL21R, IL2RG, IL4I1, IL6R, IL7, IQCH, IRF5, IRF7, IRF9, JAK3, JUND, KCTD1, KIAA1614, KIF9, KIFC2, KLF3, KLF4, KMO, KRT13, KRT18, KRT24, KRT40, KRT7, KRTCAP3, KY, LBX2, LGALS1B, LGALS2, LHX5, LIPI, LIPML5, LNX1, LRFN5, LRRC42, LSM1, LSM10, LY6CLEL, LYRM2, MAB21L3, MADCAM1, MAL, MALL, MAP3K13, MAP3K6, MAPK12, MARCKSL1, MATK (PMID 31299295)
- MCCC2, ME1, MED8, MEGF11, MET, MFSD2A, MLXIPL, MMP13, MORN2, MOV10, MPL, MPP4, MPV17, MPZL2, MRPL20, MRPL43, MRPL9, MRPS12, MSMB, MT3, MT4, MTA3, MTMR9LP, MUC6, MUTYH, MVK, MXD1, MYH7, MYL12A, MYLKSML, MYO1A, MYO3AL, MYO5B, MYO7L2, MYOM1, MZT2B, NANOS1, NCF1C, NCOA7, NDUFA2, NDUFA7, NDUFAB1, NDUFAF8, NDUFB2, NDUFB9, NDUFS5, NELL2, NEMP1, NEU2, NFKB2, NFKBIE, NGEF, NHERF4, NICN1, NKX2-2, NKX2-3, NLGN3, NMRAL1, NOB1, NOP56, NOX1, NPFFR1, NR0B2, NR2C2AP, NSUN7, NTM, NTRK1, NUDT13, NUMBL, OGFOD2, OIT3, OSBPL7, OSCP1, OVAL, P2RX4, PAFAH2, PAH, PCDH1, PCGF1, PCGF2, PCTP, PDE4C, PER3, PGD, PHLDA2, PHTF1, PIGBOS1, PIGL, PIN4, PLA2G2A, PLAC8L1, PLAU, PLCD4, PLEK2, PLEKHG5, PLEKHN1, PLIN3, PLIN4, PLK2, PLK3, PLSCR1, PMVK, POLR1C, POLR3H, POU5F3, PPP1R1B, PPRC1, PRAG1, PRKCD, PROM1L, PROM2, PRPF19, PRR15L, PRUNE1, PTCH1, PTF1A, PTGDS, PTGR1, PTK2B, RAB17, RAB37, RAB3A, RABL2A, RARRES2, RASAL1, RASSF1, RBBP7, RBBP8NL, REG4, RETSAT, RGS3, RHBDF2, RHOD, RIPK4, RNASEL, RND1, RND2, ROMO1, RORC, RPL38, RPS15, RPS19, RPS23, RRS1, S100A11, S100A6, S1PR4, SCIN, SCRN2, SDR42E2 (PMID 31299295)
- SEC16B, SEMA3G, SEMA4B, SEMA4G, SEMA6B, SEMA6C, SEPTIN12, SERINC4, SFSWAP, SFT2D3, SGSM1, SH2D3C, SH2D4A, SH2D6, SH3BP2, SHH, SHOX2, SLAMF8, SLC12A7, SLC22A23, SLC25A34, SLC2A6, SLC35A1, SLC47A1, SLC4A5, SLC4A9, SLC5A10, SLC7A3, SLCO2A1, SLCO4A1, SMAGP, SMPD2, SNAPIN, SNPH, SNRPGP15, SNX21, SOCS3, SOX18, SOX21, SPATA4, SPP1, SPTLC3, SPTSSB, SRR, SSH3, ST6GALNAC2, ST6GALNAC4, ST8SIA1, STAT2, STEAP3, STX19, STX3, SULT, SULT1B, SULT1C3, SULT6B1L, SURF2, SYT17, SYT8, SYTL1, SYTL5, TAF10, TAF1C, TALDO1, TAPBP, TBC1D2, TBX1, TBX19, TBX2, TCF15, TEPSIN, TFPI, THEM4, THL, TIMM10, TIMM10B, TIMM13, TIPARP, TJP2, TJP3, TM4SF4, TMC3, TMC6, TMEM141, TMEM229B, TMEM35B, TMEM37, TMEM45L, TMEM51, TMPRSS6, TMSB15B, TNFRSF10B, TNFRSF25, TNIP2, TNK2, TNS4, TOX2, TPP1, TRAF3IP3, TRAF4, TRIM44, TRIM54, TRIM58, TRPC3, TSPAN13, TSPAN15L, TSPAN8, TTC31, TTLL9, UBA52, UBASH3A, UBTD1, UBXN10, UNC13D, UPK1B, UPP2, UQCR10, USP36, UTP4, UTS2RL1, VASH2, VCPKMT, VDR, VIL1, VRK2, VRTN, VSX2, WBSCR22, WDR31, WDR55, WDR6, WNT4, WNT7A, WNT7B, XKRX, XNDC1N, XPNPEP2, XPO6, YEATS4, ZDHHC5, ZFAND4, ZNF692, ZNF76, ZP1, ZP2, ZP4 (PMID 31299295)
- ABCA8, ABCC5, ABLIM2, ACSS3, ADAMTSL2, ADGRL4, AEBP2, AGR3, AMDHD1, ANAPC4, ANGPT2, ANGPTL2, ANKRD29, ANKS3, AP4E1, APELA, ARL5B, ARMC1, ARNTL2, ART1, ARV1, ASCL3, ASPN, ATP8B2, ATR, AURKA, B3GALT5, B4GALT5, BAG1, BBTN1, BCKDHB, BCL2A1, BDKRB2, BFAR, BG8, BORA, BRAT1, BRCA1, BZRAP1, CA4, CACNA2D1, CACNB4, CALCA, CARF, CASP3, CASP7, CCBE1, CCDC14, CCDC141, CCDC17, CCDC18, CCNL2, CCNT2, CDAN1, CDC45, CDC7, CDO1, CDX4, CENPK, CENPM, CENPU, CENPW, CEP44, CEP55, CEP76, CEP78, CFC1B, CFTR, CHDH, CHST11, CINP, CLIP4, CLK1, CLK4, CNTN1, COL27A1, COL6A6, COL9A3, COX20, CPED1, CPT1A, CREBZF, CRISPLD1, CRY2, CRYGN, CUL2, CYYR1, DBF4, DBT, DCAF17, DCDC2B, DCLRE1A, DCLRE1B, DCTD, DCUN1D2, DDX26B, DEPDC1, DMXL1, DNA2, DNAJC12, DNMT3B, DSCC1, DUS4L, DUSP11, DZIP1, EDN3, EFCAB4B, EMB, EMP2, ENOX1, ERCC6L2, ERCC8, ERI2, ERMP1, EVI5, F2R, F2RL2, FABP4, FAM105B, FAM151B, FAM161B, FAM175A, FAM35A, FAM64A, FAM65C, FANCG, FANCL, FARP2, FBXL2, FBXO5, FCRL2, FGF10, FGF7, FGFRL1, FHL5, FN3K, FREM1, FSD2, FSHR, G2E3, GAB2, GAL, GALNT15, GAS2L3, GCNT1, GEN1, GGA3, GLMN, GNAI1, GNB5 (PMID 36695871)
- GORAB, GP1BB, GRAMD3, GREM1, GRM2, GSAP, GSTCD, GTF2H2, GUCY1A3, GUCY1B3, GULP1, HAUS6, HEBP2, HELB, HEXDC, HJURP, HMCN1, HMGA2, HRH1, HSF2, IL11, IL15, IL1RL1, INTS6, IQGAP2, IRAK4, ISPD, JAG2, KATNBL1, KBP, KCNE2, KCNQ1, KDM6A, KIAA0753, KIF18A, KIRREL3, KNTC1, L3MBTL3, LEKR1, LGR5, LIN9, LMLN, LRRC8C, LRTOMT, LYRM7, LYVE1, MAMDC2, MANBAL, MAPK8IP3, MBIP, MC5R, MCOLN2, MED12L, METTL21C, METTL6, MICA, MIER3, MINDY3, MIS18A, MKI67, MNS1, MOG, MOSPD2, MRPS35, MRVI1, MSH3, MSH4, MSRB3, MTR, MVB12B, MYB, MYBL1, MYO5C, MYOM2, MYSM1, NAALADL2, NADK2, NDUFAF6, NECAB1, NEU4, NFAT5, NFX1, NFYB, NKTR, NMNAT1, NMRK1, NREP, NSL1, NUDCD1, NUDT12, ODF2L, OGT, OLFM4, OSMR, OTOA, OTX5, P3H3, PABPC1L, PANX3, PAPD4, PARP11, PCF11, PCGF3, PDIK1L, PECAM1, PER2, PFKFB4, PHC3, PHF6, PIGV, PIK3C2G, PIP5K1B, PKD1, PKIA, PLA2G4F, PLCB1, PLCB4, PLCH1, PPEF2, PPP1R21, PREPL, PRIM2, PRIMA1, PRKX, PRLR, PRPF39, PTGS2, PTHLH, PTPRB, RAB12, RAD17, RAD51AP1, RALGPS1, RBL1, RBM11, RBM12B, RBM24, RBP1, RBP7, REEP2, REN, RFK, RFX4, RGS10, RGS9, RHNO1, RIMBP2, RIMBP3C, RNASEH2B, RNF219 (PMID 36695871)
- RNFT2, RNPC3, RPAP3, RPRD1A, RPS6KA6, RSL24D1, RTEL1, RTKN2, S1PR1, SASS6, SCLT1, SERPINB5, SFI1, SH3GL3, SH3PXD2B, SHQ1, SIPA1L2, SLC12A2, SLC22A4, SLC45A1, SLC45A4, SLC6A11, SMC2, SMOC2, SMPDL3A, SMTNL1, SPATA22, SPC25, SPDL1, SPINK4, SPRN, SPTLC1, SRCIN1, SRSF5, STARD4, STIL, STK24, STX11, STXBP6, SUGP2, TAF1D, TARBP1, TBC1D31, TCAP, TERF1, TEX11, TEX9, TFPI2, THAP9, THRSP, TLCD2, TLR3, TLR5, TMEFF1, TMEM177, TMEM200A, TMEM213, TMEM38B, TMEM45A, TMPO, TP53TG5, TRAPPC13, TRIM23, TRMT13, TSPAN12, TTC13, TTC14, TTC21B, TTC39C, TTK, TTLL2, TTPA, TUBGCP3, UBE2D1, UPB1, USP45, USPL1, VEGFC, VPS9D1, VSTM4, WARS, WSB1, XCR1, YTHDC2, ZBTB39, ZBTB49, ZC3H11A, ZC3H12B, ZCCHC4, ZCCHC8, ZDHHC17, ZDHHC8, ZHX1, ZKSCAN7, ZMYM3, ZNF236, ZNF280D, ZNF367, ZNF518B, ZNF592, ZNF770, ZNF821, ZNHIT6 (PMID 36695871)
- ASCL4, DIO2, GPX2, LPCAT3, TFRC, TXNRD2, TXNRD3 (PMID 37951346)

T-2 Toxin results in decreased expression of protein:
- FTH1, GPX1, GPX4, HMOX1, NQO1, PIK3CA (PMID 37951346)

T-2 Toxin affects the expression of mRNA:
- ABCB11, CYP1A4, CYP3A37, SLCO1B3 (PMID 31830458)

T-2 Toxin affects the activity of protein:
- CAT, GPT (PMID 31830458)

T-2 Toxin results in decreased activity of protein:
- GPX1 (PMID 36695871)
- SOD1 (PMID 37951346)

T-2 Toxin results in increased expression of protein:
- KEAP1, PTGS2 (PMID 37951346)

T-2 Toxin results in increased activity of protein:
- CAT (PMID 21796648)
